Receptor: CNGB1
Organism: Homo sapiens
Protein name: Cyclic nucleotide-gated channel beta-1

Ligands in cell-cell communication lists:
Calcium: listed by MetaLinksDB; metabolite activation; score 900
PKD1 (Polycystin-1): listed by NicheNet v1; predicted